An enzyme

## Reaction
  arachidonate + O2 = leukotriene A4 + H2O (overall reaction)
  (1a) arachidonate + O2 = (6E,8Z,11Z,14Z)-(5S)-5-hydroperoxyicosa-6,8,11,14-tetraenoate
  (1b) (6E,8Z,11Z,14Z)-(5S)-5-hydroperoxyicosa-6,8,11,14-tetraenoate = leukotriene A4 + H2O

## Reactions in KEGG
  Arachidonate + Oxygen <=> Leukotriene A4 + H2O (R08527)
  Arachidonate + Oxygen <=> 5(S)-HPETE (R01595)
  5(S)-HPETE <=> Leukotriene A4 + H2O (R03058)

## Substrates
  arachidonate; O2; (6E,8Z,11Z,14Z)-(5S)-5-hydroperoxyeicosa-6,8,11,14-tetraenoate

## Products
  leukotriene A4; H2O; (6E,8Z,11Z,14Z)-(5S)-5-hydroperoxyeicosa-6,8,11,14-tetraenoate

## Pathways
  Arachidonic acid metabolism (map00590)
  Metabolic pathways (map01100)

The enzyme described above: arachidonate 5-lipoxygenase
EC 1.13.11.34
Class: Oxidoreductases > Acting on single donors with incorporation of molecular oxygen (oxygenases) > With incorporation of two atoms of oxygen
Systematic name: arachidonate:oxygen 5-oxidoreductase
Also called: leukotriene-A4 synthase; Delta5-lipoxygenase; 5Delta-lipoxygenase; arachidonic 5-lipoxygenase; arachidonic acid 5-lipoxygenase; C-5-lipoxygenase; LTA synthase; leukotriene A4 synthase

## Orthologs
  arachidonate 5-lipoxygenase (ALOX5, K00461): human ALOX5

## History
  EC 1.13.11.34 created 1984, modified 1990

## References
  Matsumoto T et al. Molecular cloning and amino acid sequence of human 5-lipoxygenase. Proc Natl Acad Sci U S A 85:26-30 (1988) PMID:2829172
  Ohishi N et al. Leukotriene A4 hydrolase in the human lung. Inactivation of the enzyme with leukotriene A4 isomers. J Biol Chem 262:10200-5 (1987) PMID:3038871
  Shimizu T et al. Characterization of leukotriene A4 synthase from murine mast cells: evidence for its identity to arachidonate 5-lipoxygenase. Proc Natl Acad Sci U S A 83:4175-9 (1986) PMID:3012557
  Shimizu T et al. Enzyme with dual lipoxygenase activities catalyzes leukotriene A4 synthesis from arachidonic acid. Proc Natl Acad Sci U S A 81:689-93 (1984) PMID:6322165
